Kinetic measurements of one enzymatic reaction
Methanocaldococcus jannaschii: 2-phospho-L-lactate transferase (EC 2.7.8.28), cofD (Q58653). Source: Characterization of the 2-phospho-L-lactate transferase enzyme involved in coenzyme F(420) biosynthesis in Methanococcus jannaschii (PMID 11888293).
  - forward direction; cofactor Mg2+; recombinant; pH 7, 30 °C; concentration((2S)-Lactyl-2-diphospho-5'-guanosine) 0.0001 M, Km(7,8-Didemethyl-8-hydroxy-5-deazariboflavin) 3.2e-05 ± 5e-06 M
  - forward direction; cofactor Mg2+; recombinant; pH 7, 30 °C; kcat/Km((2S)-Lactyl-2-diphospho-5'-guanosine) 0.047 M^-1 s^-1, concentration(7,8-Didemethyl-8-hydroxy-5-deazariboflavin) 3.4e-05 M, Km((2S)-Lactyl-2-diphospho-5'-guanosine) 1.7e-05 ± 2e-06 M, Vmax 2.333e-05 ± 6.667e-06 mol s^-1 g^-1

Reaction: (2S)-Lactyl-2-diphospho-5'-guanosine + 7,8-Didemethyl-8-hydroxy-5-deazariboflavin <-> GMP + Coenzyme F420-0 (SABIO-RK)